TAM41 (SGD:S000003278)
Organism: Saccharomyces cerevisiae S288C
Type: Gene Ontology causal activity model

Annotated activities:
- TAM41 acts in cardiolipin biosynthetic process [genetic interaction: PMID 20485265]
- TAM41 has phosphatidate cytidylyltransferase activity [direct assay: PMID 23623749]
Other statements:
- TAM41 (located in mitochondrial matrix) [direct assay: PMID 16943180]
- TAM41 (located in mitochondrion) [high throughput direct assay: PMID 14690591]